Propylene glycol Drug Metabolism (SMP0130507, PW132175)

Organism: Homo sapiens
Category: Metabolite Pathway / Metabolic

Proteins
Solute carrier organic anion transporter family member 1B1 (SLCO1B1, Q9Y6L6)

Compounds and other labels in the diagram
Liver; Propylene glycol

Summary
Propylene glycol is a drug that is not metabolized by the human body as determined by current research and biotransformer analysis. Propylene glycol passes through the liver and is then excreted from the body mainly through the kidney.

References
PMID 29126136, PMID 10358072, PMID 10601278, PMID 10644574